Category: t cell
Organism: Homo sapiens
Source: HGNC, functional category of intercellular communication
Parent category: receptor

Members (138):
- TRA, TRAC, TRAJ3, TRAJ31, TRAJ42, TRAV1-1, TRAV1-2, TRAV10, TRAV12-1, TRAV12-2, TRAV12-3, TRAV13-1, TRAV13-2, TRAV14DV4, TRAV16, TRAV17, TRAV18, TRAV19, TRAV2, TRAV20, TRAV21, TRAV22, TRAV23DV6, TRAV24, TRAV25, TRAV26-1, TRAV26-2, TRAV27, TRAV29DV5, TRAV3, TRAV30, TRAV34, TRAV35, TRAV36DV7, TRAV38-1, TRAV38-2DV8, TRAV39, TRAV4, TRAV40, TRAV41, TRAV5, TRAV6, TRAV7, TRAV8-1, TRAV8-2, TRAV8-3, TRAV8-4, TRAV8-6, TRAV9-1, TRAV9-2
- TRB, TRBC1, TRBC2, TRBD1, TRBJ1-1, TRBJ1-2, TRBJ1-3, TRBJ1-4, TRBJ1-5, TRBJ1-6, TRBJ2-1, TRBJ2-2, TRBJ2-3, TRBJ2-4, TRBJ2-5, TRBJ2-6, TRBJ2-7, TRBV10-1, TRBV10-2, TRBV10-3, TRBV11-1, TRBV11-2, TRBV11-3, TRBV12-3, TRBV12-4, TRBV12-5, TRBV13, TRBV14, TRBV16, TRBV17, TRBV18, TRBV19, TRBV2, TRBV20-1, TRBV23-1, TRBV24-1, TRBV25-1, TRBV27, TRBV28, TRBV29-1, TRBV3-1, TRBV30, TRBV4-1, TRBV4-2, TRBV4-3, TRBV5-1, TRBV5-3, TRBV5-4, TRBV5-5, TRBV5-6
- TRBV5-7, TRBV5-8, TRBV6-1, TRBV6-2, TRBV6-3, TRBV6-4, TRBV6-5, TRBV6-6, TRBV6-7, TRBV6-8, TRBV6-9, TRBV7-1, TRBV7-2, TRBV7-3, TRBV7-4, TRBV7-6, TRBV7-7, TRBV7-8, TRBV7-9, TRBV9, TRDC, TRDD1, TRDJ1, TRDV1, TRDV2, TRDV3, TRGC1, TRGC2, TRGJ1, TRGV1, TRGV10, TRGV11, TRGV2, TRGV3, TRGV4, TRGV5, TRGV8, TRGV9